Pathway interaction network of targets of apoptomiRs in breast cancer
ApoptomiRs of Breast Cancer: Basics to Clinics. Shivani Sharma, et al. Front Genet. 2016;7:175. PMC5041507, F1

Pathway interaction network of targets of apoptomiRs in breast cancer. STRING interaction database (Von Mering et al., ) was used at setting of high confidence (0.7) to generate the interaction network of the list of the targets of apoptomiRs in breast cancer (Zhu et al., ; Frankel et al., ; Kong et al., ; Luthra et al., ; Miller et al., ; Crosby et al., ; Fasanaro et al., ; Guo et al., ; Guttilla and White, ; Sachdeva et al., ; Wang et al., ; Yang et al., ; Hu et al., ; Jiang et al., ; Kong et al., ; Rajabi et al., ; Song et al., ; Zhang et al., ; Liu X. X. et al., ; Mackiewicz et al., ; Srivastava et al., ; Wang et al., ; Yan et al., ; Zhang et al., ; Akhavantabasi et al., ; Rivas et al., ; Shen et al., ; Druz et al., ; Feliciano et al., ; Ferracin et al., ; Gao et al., ; Goldberger et al., ; Körner et al., ; Li et al., ; Liu et al., ; Luo et al., ; Yang et al., ; Zhang et al., ; Zhao et al., ; Ergun and Oztuzcu, ; Hu et al., ; Janaki Ramaiah et al., ; Luo et al., ; Li W. et al., ; Park et al., ; Sun et al., ; Wang L. et al., ; Zhang et al., ; He et al., ; Liu et al., ; Lu et al., ; Shi et al., ; Li et al., ; Xiao et al., ). The implication of the various connective lines based on different data sources are shown below the figure.

Possible Homo sapiens genes, matched automatically to the figure's text: ENPEP, PRKCE, SNCG, RTKN, RAD52, GPD1L, LMTK3, RHOA, LDHA, ARID4B, ANKRD46, TRAF2, ANXA1, IRAK1, CCNE1, CASP3, SLC7A11, TRAF6, BCL2L2, MTOR, BCL2, PSME3, MUC1, MCL1, ARID3B, PDCD4, CCND1, ETS1, BCL2L1, TPM1, MEGF9, FOXO1, TP53, EZH2, RPS6KB1, PTEN, AXL, PIM1, FOSL1, NOTCH1, FOXO3, SIRT1, METTL13, CSNK2A1, EPO, EPOR, CCNJ, NDRG1, TIMP3, MTMR3, CDK9, MTDH, TP53INP1
Possible Mus musculus genes, matched automatically to the figure's text: Enpep, Prkce, Sncg, Rtkn, Rad52, Gpd1l, Lmtk3, Rhoa, Ldha, Arid4b, Ankrd46, Traf2, Anxa1, Irak1, Ccne1, Casp3, Slc7a11, Traf6, Bcl2l2, Mtor, Bcl2, Psme3, Muc1, Mcl1, Arid3b, Pdcd4, Ccnd1, Ets1, Bcl2l1, Tpm1, Megf9, Foxo1, Ezh2, Rps6kb1, Pten, Axl, Pim1, Fosl1, Notch1, Foxo3, Sirt1, Mettl13, Csnk2a1, Epo, Epor, Ccnj, Ndrg1, Timp3, Mtmr3, Cdk9, Mtdh
